Pathway figure: Alphavirus Infection: Host Cell Shut-Off and Inhibition of Antiviral Responses
Paper: Alphavirus Infection: Host Cell Shut-Off and Inhibition of Antiviral Responses. Jelke J. Fros, et al. Viruses. 2016 Jun;8(6):166. PMC4926186, F2
Automatic matches of the figure's words to Homo sapiens gene names (unchecked): JAK1, TYK2, EIF2A, ELF3, STAT1, STAT2, IFNAR1

Caption: Alphavirus nonstructural protein 2 (nsP2) reduces interferon (IFN)-stimulated gene (ISG) expression by inducing transcriptional shutoff via RNA polymerase II (RNA pol II)-mediated host cell transcription by degradation of RNA polymerase subunit RPB1 and blocking the IFN-induced janus kinase-signal transducer and activator of transcription (JAK-STAT) pathway. Viral envelope (E) proteins activate the unfolded protein response (UPR) in the endoplasmic reticulum (ER) and together with kinases such as protein kinase R (PKR) phosphorylate eukaryotic translation initiation factor 2α (eIF2α). The subsequent induction of stress granules (SG) is inhibited by viral nonstructural protein 3 (nsP3), which sequesters Ras GTPase-activating protein-binding protein (G3BP) into viral granules that favor viral replication. General translational shutoff is additionally induced by alphavirus infection independent of eIF2α phosphorylation. Abbreviations: interferon-α/β receptor (IFNAR); tyrosine kinase (TYK); interferon regulatory factor (IRF); interferon stimulated response element (ISRE).
